Pentose Phosphate Pathway in Trypanosoma cruzi Dm28c
Subsystem of iIS312_Amastigote, a genome-scale metabolic model of Trypanosoma cruzi Dm28c. It holds 20 reactions and 15 genes.

1. Phosphopentomutase (PPM), EC 5.4.2.7, 5.4.2.2
   Alpha-D-Ribose 1-phosphate → Alpha-D-Ribose 5-phosphate  (cytosol)
   Genes: TCDM_02490 or TCDM_14025
   MetaNetX MNXR103115 Closed in the default model.

2. Phosphoribosylpyrophosphate synthetase (PRPPS_copy1), EC 2.7.6.1
   ATP C10H12N5O13P3 + Alpha-D-Ribose 5-phosphate ⇌ AMP C10H12N5O7P + H+ + 5-Phospho-alpha-D-ribose 1-diphosphate  (cytosol)
   Genes: TCDM_01624 or TCDM_02935 or TCDM_04347 or TCDM_07491
   MetaNetX MNXR103215

3. Transketolase (TKT1), EC 2.2.1.1
   Alpha-D-Ribose 5-phosphate + D-Xylulose 5-phosphate ⇌ Glyceraldehyde 3-phosphate + Sedoheptulose 7-phosphate  (cytosol)
   Genes: TCDM_07253
   MetaNetX MNXR104868

4. Transaldolase (TALA), EC 2.2.1.2
   Glyceraldehyde 3-phosphate + Sedoheptulose 7-phosphate ⇌ D-Erythrose 4-phosphate + D-Fructose 6-phosphate  (cytosol)
   Genes: TCDM_08056
   Rhea 17056, 17055; KEGG R01827; MetaNetX MNXR104715

5. Transketolase (TKT2), EC 2.2.1.1
   D-Erythrose 4-phosphate + D-Xylulose 5-phosphate ⇌ D-Fructose 6-phosphate + Glyceraldehyde 3-phosphate  (cytosol)
   Genes: TCDM_07253
   Rhea 27627, 27628; KEGG R01830; MetaNetX MNXR104869

6. Ribose-5-phosphate isomerase (RPI), EC 5.3.1.6
   Alpha-D-Ribose 5-phosphate ⇌ D-Ribulose 5-phosphate  (cytosol)
   Genes: TCDM_14453
   MetaNetX MNXR104084

7. Ribulose 5-phosphate 3-epimerase (RPE), EC 5.1.3.1
   D-Ribulose 5-phosphate ⇌ D-Xylulose 5-phosphate  (cytosol)
   Genes: TCDM_00120
   Rhea 13677, 13680; KEGG R01529; MetaNetX MNXR104083

8. Beta-D-Glucose-6-phosphate NADP+ 1-oxoreductase (G6PBDH), EC 1.1.1.363, 1.1.1.49
   Beta D glucose 6 phosphate C6H11O9P + NADP+ → 6-phospho-D-glucono-1,5-lactone + H+ + NADPH  (cytosol)
   Genes: TCDM_11676
   KEGG R02736; MetaNetX MNXR99903

9. 6-phosphogluconolactonase (PGL), EC 3.1.1.31
   6-phospho-D-glucono-1,5-lactone + H2O → 6-Phospho-D-gluconate + H+  (cytosol)
   Genes: TCDM_11574
   Rhea 12559, 12556; KEGG R02035; MetaNetX MNXR102539

10. Phosphogluconate dehydrogenase (GND), EC 1.1.1.44, 1.1.1.351
   6-Phospho-D-gluconate + NADP+ → CO2 + NADPH + D-Ribulose 5-phosphate  (cytosol)
   Genes: TCDM_00158
   Rhea 10116, 10117; KEGG R01528; MetaNetX MNXR100389

11. Glucose-6-phosphatedehydrogenase,glycosomal (G6PDHg)
   Beta D glucose 6 phosphate C6H11O9P + NADP+ → 6-phospho-D-glucono-1,5-lactone + H+ + NADPH  (peroxisome/glyoxysome)
   Genes: TCDM_11676

12. 6-phosphogluconolactonase,glycosomal (PGLg)
   6-phospho-D-glucono-1,5-lactone + H2O → 6-Phospho-D-gluconate + H+  (peroxisome/glyoxysome)
   Genes: TCDM_11574

13. Gluconatekinase,glycosomal (GNKg)
   ATP C10H12N5O13P3 + D Gluconate C6H11O7 ⇌ 6-Phospho-D-gluconate + ADP C10H12N5O10P2 + H+  (peroxisome/glyoxysome)

14. Deoxyribokinase,glycosomal (DRBKg)
   ATP C10H12N5O13P3 + Deoxyribose C5H10O4 → 2-Deoxy-D-ribose 5-phosphate + ADP C10H12N5O10P2 + H+  (peroxisome/glyoxysome)
   Genes: TCDM_01953 Closed in the default model.

15. Deoxyribose-phosphatealdolase,glycosomal (DRPArg)
   2-Deoxy-D-ribose 5-phosphate ⇌ Acetaldehyde + Glyceraldehyde 3-phosphate  (peroxisome/glyoxysome)

16. Transketolase,glycosomal (TKT2g)
   D-Erythrose 4-phosphate + D-Xylulose 5-phosphate ⇌ D-Fructose 6-phosphate + Glyceraldehyde 3-phosphate  (peroxisome/glyoxysome)
   Genes: TCDM_07253

17. Transketolase,glycosomal (TKT1g)
   Alpha-D-Ribose 5-phosphate + D-Xylulose 5-phosphate ⇌ Glyceraldehyde 3-phosphate + Sedoheptulose 7-phosphate  (peroxisome/glyoxysome)
   Genes: TCDM_07253

18. Ribokinase,glycosomal (RBKrg)
   ATP C10H12N5O13P3 + D-Ribose → ADP C10H12N5O10P2 + H+ + Alpha-D-Ribose 5-phosphate  (peroxisome/glyoxysome)
   Genes: TCDM_01953 Closed in the default model.

19. Ribose-5-phosphateisomerase,glycosomal (RPIg)
   Alpha-D-Ribose 5-phosphate ⇌ D-Ribulose 5-phosphate  (peroxisome/glyoxysome)
   Genes: TCDM_14453

20. Ribulose5-phosphate3-epimerase,glycosomal (RPEg)
   D-Ribulose 5-phosphate ⇌ D-Xylulose 5-phosphate  (peroxisome/glyoxysome)
   Genes: TCDM_06074